Organism: Homo sapiens
Category: Drug Action

## Compounds and other labels in the diagram
Temozolomide

Pathway: Temozolomide Drug Metabolism Action Pathway (PW144958)